sesamin
Rattus norvegicus, Comparative Toxicogenomics Database, MeSH C054125

Sesamin results in decreased activity of protein:
- Cat (PMID 19794909)
- Fads1 (PMID 14974737)

Sesamin results in increased activity of protein:
- Gsr (PMID 19835851)

Sesamin results in decreased expression of protein:
- Nos2 (PMID 19794909)

Interactions in context:
- sesamin affects the reaction [Glucose affects the localization of AIFM1 protein] (PMID 22524206)
- sesamin affects the reaction [Glucose affects the expression of BAX protein] (PMID 22524206)
- sesamin affects the reaction [Glucose affects the expression of BCL2 protein] (PMID 22524206)
- sesamin inhibits the reaction [Glucose results in increased cleavage of CASP3 protein] (PMID 22524206)
- sesamin inhibits the reaction [1-Methyl-4-phenylpyridinium results in increased activity of CAT protein] (PMID 19794909)
- sesamin inhibits the reaction [Doxorubicin results in decreased activity of CAT protein] (PMID 26825964)
- sesamin inhibits the reaction [1-Methyl-4-phenylpyridinium results in increased expression of IL6 mRNA] (PMID 19794909)
- sesamin inhibits the reaction [1-Methyl-4-phenylpyridinium results in increased expression of NOS2 protein] (PMID 19794909, 22919443)
- sesamin inhibits the reaction [Glucose results in increased cleavage of PARP1 protein] (PMID 22524206)
- 6-chloro-2,3,4,9-tetrahydro-1H-carbazole-1-carboxamide inhibits the reaction [sesamin inhibits the reaction [Doxorubicin results in decreased expression of and results in decreased activity of SOD2 protein]] (PMID 24211423)
- 6-chloro-2,3,4,9-tetrahydro-1H-carbazole-1-carboxamide inhibits the reaction [sesamin results in increased expression of and results in increased activity of SOD2 protein] (PMID 24211423)
- sesamin inhibits the reaction [Doxorubicin results in decreased expression of and results in decreased activity of SOD2 protein] (PMID 24211423)
- sesamin results in increased expression of and results in increased activity of SOD2 protein (PMID 24211423)
- sesamin inhibits the reaction [1-Methyl-4-phenylpyridinium results in decreased expression of TH protein] (PMID 19794909)

Effects on cell and tissue processes:
- sesamin inhibits the reaction [Glucose results in increased apoptotic DNA fragmentation], in PC12 Cells (PMID 22524206)
- sesamin inhibits the reaction [Glucose results in increased apoptotic process], in PC12 Cells (PMID 22524206)
- sesamin inhibits the reaction [Doxorubicin results in decreased cell population proliferation], in Myocytes, Cardiac, Cell Line (PMID 24211423)
- sesamin inhibits the reaction [[Doxorubicin results in increased membrane lipid catabolic process] which results in increased abundance of 4-hydroxy-2-nonenal], in Liver (PMID 26825964)
- sesamin inhibits the reaction [[Doxorubicin results in increased membrane lipid catabolic process] which results in increased abundance of 4-hydroxy-2-nonenal], in Kidney (PMID 26825964)
- sesamin inhibits the reaction [Doxorubicin results in increased negative regulation of catalase activity], in Liver (PMID 26825964)
- sesamin inhibits the reaction [Doxorubicin results in increased negative regulation of catalase activity], in Kidney (PMID 26825964)
- sesamin inhibits the reaction [Doxorubicin results in increased negative regulation of glutathione peroxidase activity], in Liver (PMID 26825964)
- sesamin inhibits the reaction [Doxorubicin results in increased negative regulation of glutathione peroxidase activity], in Kidney (PMID 26825964)
- sesamin inhibits the reaction [Doxorubicin results in increased negative regulation of superoxide dismutase activity], in Liver (PMID 26825964)
- sesamin inhibits the reaction [Doxorubicin results in increased negative regulation of superoxide dismutase activity], in Kidney (PMID 26825964)
- sesamin inhibits the reaction [Doxorubicin results in increased positive regulation of response to oxidative stress], in Liver (PMID 26825964)
- sesamin inhibits the reaction [Doxorubicin results in increased positive regulation of response to oxidative stress], in Kidney (PMID 26825964)
- sesamin inhibits the reaction [Glucose results in increased reactive nitrogen species metabolic process], in PC12 Cells (PMID 22524206)
- sesamin inhibits the reaction [Glucose results in increased reactive oxygen species biosynthetic process], in PC12 Cells (PMID 22524206)
- sesamin inhibits the reaction [Doxorubicin results in increased reactive oxygen species metabolic process], in Myocytes, Cardiac, Cell Line (PMID 24211423)
- sesamin inhibits the reaction [Doxorubicin affects regulation of mitochondrial membrane potential], in Myocytes, Cardiac, Cell Line (PMID 24211423)
- sesamin inhibits the reaction [Ditiocarb results in increased superoxide anion generation], in PC12 Cells (PMID 22524206)
- sesamin inhibits the reaction [Glucose results in increased superoxide anion generation], in PC12 Cells (PMID 22524206)
- sesamin inhibits the reaction [Glucose results in decreased superoxide dismutase activity], in PC12 Cells (PMID 22524206)
